Pathway: D-ribose degradation
Organism: Shewanella pealeana (strain ATCC 700345 / ANG-SQ1)

Class: Carbohydrate metabolism

Sub-pathway: D-ribose 5-phosphate from beta-D-ribopyranose
Step 1 of 2: D-ribose pyranase, gene rbsD (Spea_0514), UniProt A8GZV5, EC 5.4.99.62
  beta-D-ribopyranose = beta-D-ribofuranose [RHEA:25432]
  Location: Cytoplasm
  Evidence for the pathway: by sequence model
